Pathway: tetrahydrofolate interconversion
Organism: Mycoplasmopsis synoviae (strain 53) (Mycoplasma synoviae)

Class: One-carbon metabolism

Member: Bifunctional protein FolD, gene folD (MS53_0297), UniProt Q4A6B1, EC 1.5.1.5, 3.5.4.9
  (6R)-5,10-methylene-5,6,7,8-tetrahydrofolate + NADP(+) = (6R)-5,10-methenyltetrahydrofolate + NADPH [RHEA:22812]
  (6R)-5,10-methenyltetrahydrofolate + H2O = (6R)-10-formyltetrahydrofolate + H(+) [RHEA:23700]
  Evidence for the pathway: by sequence model
Member: Serine hydroxymethyltransferase, gene glyA (MS53_0305), UniProt Q4A6A3, EC 2.1.2.1
  (6R)-5,10-methylene-5,6,7,8-tetrahydrofolate + glycine + H2O = (6S)-5,6,7,8-tetrahydrofolate + L-serine [RHEA:15481]
  Cofactors: pyridoxal 5'-phosphate
  Location: Cytoplasm
  Function: Catalyzes the reversible interconversion of serine and glycine with tetrahydrofolate (THF) serving as the one-carbon carrier. This reaction serves as the major source of one-carbon groups required for the biosynthesis of purines, thymidylate, methionine, and other important biomolecules. Also exhibits THF-independent aldolase activity toward beta-hydroxyamino acids, producing glycine and aldehydes, via a retro-aldol mechanism.
  Evidence for the pathway: by sequence model
